Organism: Salmonella heidelberg (strain SL476)

Sub-pathway: NH(3) and pyruvate from D-alanine
Step 1 of 1: D-amino acid dehydrogenase, gene dadA (SeHA_C2001), UniProt B4TKD3, EC 1.4.99.-
  a D-alpha-amino acid + A + H2O = a 2-oxocarboxylate + AH2 + NH4(+) [RHEA:18125]
  Cofactors: FAD

Pathway: D-alanine degradation (amino-acid degradation) in Salmonella heidelberg (strain SL476).
